Pathway figure: Functional relationship linking Crb proteins to the SWH pathway
Paper: Emerging Role for Epithelial Polarity Proteins of the Crumbs Family as Potential Tumor Suppressors. Patrick Laprise. J Biomed Biotechnol. 2011;2011:868217. PMC3168773, Figure 2
Text mining of the figure suggests these Homo sapiens genes: CRB3, SMAD2, SMAD3, MST1

Caption: Functional relationship linking Crb proteins to the SWH pathway. (a) In Drosophila, nuclear Yki promotes cell proliferation and survival by modulating gene expression. Activation of the SWH pathway leads to the phosphorylation and cytoplasmic retention of Yki. Binding to the FERM domain protein Ex also prevents the nuclear translocation of Yki. Crb restricts Yki-dependent tissue hyperplasia by contributing to Ex localization and function. Overexpression of Crb leads to degradation of Ex, suggesting that Crb plays a crucial role in the fine-tuning of the SWH activity by activating Ex, while limiting its level. The table lists the components of the SWH pathway in Drosophila and mammals. (b) In mammalian cells, high cell density activates the SWH pathway, which contributes to contact-mediated inhibition of growth. Phosphorylation of YAP also results in cytoplasmic sequestration of SMAD proteins, thus limiting TGF-β responsiveness. CRB3 is important to couple cell density information to the SWH, perhaps through a homophilic interaction, leading to the suppression of TGF-β signaling and epithelial to mesenchymal transition.
